Ortholog: 2-hydroxy-4-carboxymuconate semialdehyde hemiacetal dehydrogenase
KEGG ortholog K10219
Symbol: ligC
EC: 1.1.1.312

[Reactions catalysed]
2-Hydroxy-2-hydropyrone-4,6-dicarboxylate + NAD+ <=> 2-Pyrone-4,6-dicarboxylate + NADH + H+ (R04278)
2-Hydroxy-2-hydropyrone-4,6-dicarboxylate + NADP+ <=> 2-Pyrone-4,6-dicarboxylate + NADPH + H+ (R04279)
2-Hydroxy-5-carboxymethylmuconate semialdehyde + NAD+ + H2O <=> 5-Carboxymethyl-2-hydroxymuconate + NADH + H+ (R04418)
2-Hydroxy-5-carboxymethylmuconate semialdehyde + NADP+ + H2O <=> 5-Carboxymethyl-2-hydroxymuconate + NADPH + H+ (R04419)

[Pathways]
Tyrosine metabolism (map00350)
Benzoate degradation (map00362)
Aminobenzoate degradation (map00627)
Metabolic pathways (map01100)
Microbial metabolism in diverse environments (map01120)
Degradation of aromatic compounds (map01220)

[Functional classification]
Enzymes > 1. Oxidoreductases > 1.1  Acting on the CH-OH group of donors > 1.1.1  With NAD+ or NADP+ as acceptor > 1.1.1.312  2-hydroxy-4-carboxymuconate semialdehyde hemiacetal dehydrogenase

[Cross-references]
GO: 0050606

[References]
Masai E et al. Genetic and biochemical characterization of 4-carboxy-2-hydroxymuconate-6-semialdehyde dehydrogenase and its role in the protocatechuate 4,5-cleavage pathway in Sphingomonas paucimobilis SYK-6. J Bacteriol 182:6651-8 (2000) doi:10.1128/JB.182.23.6651-6658.2000
